Shank2: innate immunity interactions
Curated in InnateDB. Organism: Mus musculus.

- Cttn physically associates with Shank2 (physical association). pull down, fibroblast, embryonic fibroblast cell line, PMID 9742101
- Cttn physically associates with Shank2 (physical association). two hybrid, PMID 9742101